Defective GALNT12 causes CRCS1

Organism: Homo sapiens
Source: Reactome R-HSA-5083636

The family of UDP GalNAc:polypeptide N acetylgalactosaminyltransferases (GalNAc transferases, GALNTs) carry out the addition of N acetylgalactosamine on serine, threonine or possibly tyrosine residues on a wide variety of proteins, and most commonly associated with mucins (Wandall et al. 1997). This reaction takes place in the Golgi apparatus (Rottger et al. 1998). There are 20 known members of the GALNT family, 15 of which have been characterised and 5 candidate members which are thought to belong to this family based on sequence similarity (Bennett et al. 2012). The GALNT-family is classified as belonging to CAZy family GT27. Defects in one of the GALNT family, GALNT12 (Guo et al. 2002) (MIM: 610290) can result in decreased glycosylation of mucins, mainly expressed in the digestive organs such as the stomach, small intestine and colon, and may play a role in colorectal cancer 1 (CRCS1; MIM:608812). CRCS1 is a complex disease characterised by malignant lesions arising from the inner walls of the colon and rectum (Guda et al. 2009, Clarke et al. 2012).
PMID: 9295285, 22461326, 12135769, 19617566, 22183981, 9394011

Parent pathway: Diseases associated with O-glycosylation of proteins

Steps:

Step 1. Defective GALNT12 does not transfer GalNAc to mucins
Failed reaction: it does not take place, and no products form. Normal inputs: Mucins + UDP-GalNAc
Compartment: Golgi lumen
Defective catalyst: GALNT12 mutants [Golgi membrane], lacking its normal polypeptide N-acetylgalactosaminyltransferase activity (EC 2.4.1.41)
The family of UDP-GalNAc:polypeptide N-acetylgalactosaminyltransferases (GalNAc-transferases, GALNTs) carry out the addition of N-acetylgalactosamine (GalNAc) on serine or threonine residues of proteins, especially mucins. This is the initial reaction in the formation of O-linked oligosaccharide biosynthesis (Guo et al. 2002). Defects in one of the GALNT family, GALNT12, can result in decreased glycosylation of mucins, mainly expressed in the digestive organs such as the stomach, small intestine and colon, and may play a role in colorectal cancer 1 (CRCS1; MIM:608812). CRCS1 is a complex disease characterised by malignant lesions arising from the inner walls of the colon and rectum. Mutations implicated in CRCS1 are M1I, T491M, Y395* (Guda et al. 2009), D303N and Y396C (Clarke et al. 2012).
Where:
  Mucins = any of MUC1(24-1255), MUC2, MUC3A, MUC3B(?-901), MUC4(29-4687), MUC5AC, MUC5B(26-5703), MUC6(23-2439), MUC7, MUC12, MUC13, MUC15, MUC16, MUC17, MUC19(?-6254), MUC20, MUC21, MUCL1
  UDP-GalNAc = UDP-N-acetyl-D-galactosamine(2-)
  GALNT12 mutants = any of GALNT12 M1I, GALNT12 T491M, GALNT12 Y395*, GALNT12 D303N, GALNT12 Y396C
PMID: 9295285, 22461326, 19617566, 22183981, 9394011

Members (19): GALNT12, MUC1, MUC12, MUC13, MUC15, MUC16, MUC17, MUC19, MUC2, MUC20, MUC21, MUC3A, MUC3B, MUC4, MUC5AC, MUC5B, MUC6, MUC7, MUCL1